Regulon: sigE regulon
Species: Streptomyces coelicolor A3(2)
Database: Abasy Atlas
Regulator gene: SCO3356

Activated targets (4):
- dagA (SCO3471), extracellular agarase precursor: strong evidence
- whiB (SCO3034), sporulation regulatory protein: strong evidence
- SCO6179, nucleotide-sugar dehydratase: weak evidence
- hrdD (SCO3202), RNA polymerase principal sigma factor: strong evidence

Repressed targets (1):
- sigE (SCO3356), ECF sigma factor: weak evidence

Targets with no stated sign (133):
- SCO3341: weak evidence
- SCO3342: weak evidence
- SCO2055: weak evidence
- SCO2611: strong evidence
- SCO2610: weak evidence
- SCO2293: weak evidence
- SCO2294: weak evidence
- gmhA (SCO6186), phosphoheptose isomerase: weak evidence
- SCO1647: weak evidence
- SCO3900: weak evidence
- SCO4849: weak evidence
- SCO4847: weak evidence
- SCO7233: weak evidence
- SCO6181, transferase: weak evidence
- SCO6180, transferase: weak evidence
- SCO6183, transferase: weak evidence
- SCO2609: weak evidence
- SCO6185, transferase: weak evidence
- SCO6184, transferase: weak evidence
- SCO6833: weak evidence
- SCO6832: weak evidence
- SCO6189, transferase: weak evidence
- SCO4613: weak evidence
- SCO5039: weak evidence
- glnR (SCO4159), transcriptional regulatory protein: weak evidence
- SCO5030: weak evidence
- SCO2368: weak evidence
- SCO3761: weak evidence
- SCO2167: weak evidence
- SCO4934: weak evidence
- SCO4289: weak evidence
- SCO2168: weak evidence
- SCO5535: weak evidence
- SCO3972: weak evidence
- SCO5742: weak evidence
- pkaA (SCO2974): weak evidence
- SCO6130: weak evidence
- SCO6354: weak evidence
- SCO6355: weak evidence
- SCO6356: weak evidence
- SCO6357: weak evidence
- SCO6353: weak evidence
- SCO6981: weak evidence
- SCO6980: weak evidence
- SCO6982: weak evidence
- SCO6190, transferase: weak evidence
- SCO3712: weak evidence
- SCO3899: weak evidence
- SCO4439: weak evidence
- SCO6028: weak evidence
- SCO1875: weak evidence
- SCO3481: weak evidence
- SCO4042: weak evidence
- SCO4120: weak evidence
- SCO2807: weak evidence
- SCO4253: weak evidence
- SCO3419: weak evidence
- SCO0664: weak evidence
- SCO4582: weak evidence
- SCO3559: weak evidence
- SCO5310: weak evidence
- SCO2419: weak evidence
- SCO2418: weak evidence
- SCO3098: weak evidence
- SCO1168: weak evidence
- SCO2413: weak evidence
- SCO2412: weak evidence
- SCO2411: weak evidence
- SCO2410: weak evidence
- SCO2417: weak evidence
- SCO2416: weak evidence
- SCO2415: weak evidence
- SCO2414: weak evidence
- SCO3397: weak evidence
- SCO3396: strong evidence
- idi (SCO6750): weak evidence
- SCO2897: weak evidence
- SCO4133: weak evidence
- SCO2892: weak evidence
- SCO4134: weak evidence
- SCO4158: weak evidence
- SCO6379: weak evidence
- SCO3424: weak evidence
- SCO3548: weak evidence
- SCO2255: weak evidence
- SCO0879: weak evidence
- SCO0878: weak evidence
- SCO0662: weak evidence
- SCO0663: weak evidence
- SCO0877: weak evidence
- SCO5255: weak evidence
- SCO4968: weak evidence
- SCO6262: weak evidence
- SCO6263: weak evidence
- SCO3728: weak evidence
- SCO1755: weak evidence
- SCO6979: weak evidence
- SCO1024: weak evidence
- SCO1023: weak evidence
- SCO6773: weak evidence
- SCO6177: weak evidence
- SCO6178: weak evidence
- SCO4651: weak evidence
- SCO5705: weak evidence
- hldE (SCO6187), bifunctional synthase/transferase: weak evidence
- SCO4263: weak evidence
- SCO6182, dehydratase: weak evidence
- SCO5049: weak evidence
- SCO4471: strong evidence
- SCO2975: weak evidence
- SCO2334: strong evidence
- SCO3044: weak evidence
- SCO6188, transferase: weak evidence
- SCO2939: weak evidence
- SCO4904: weak evidence
- SCO7730: weak evidence
- SCO4069: weak evidence
- SCO2629: weak evidence
- SCO5358: weak evidence
- SCO4468: weak evidence
- SCO5213: weak evidence
- SCO0848: weak evidence
- SCO0849: weak evidence
- SCO3194: strong evidence
- SCO4467: weak evidence
- SCO5856: weak evidence
- mqnE (SCO4494): weak evidence
- SCO5336: weak evidence
- SCO5981: weak evidence
- SCO1738: weak evidence
- SCO7657: weak evidence
- SCO0736: weak evidence
- SCO7658: weak evidence
